SynGO synapse annotation of Chrna3
Organism: Rattus norvegicus
Type: Gene Ontology causal activity model
Rationale: Fig. 2: "In the presence of 100 nM α-CTx-MII, a concentration that has been shown to selectively and maximally inhibit α3β2* nAChR (Cartier et al., 1996; Kaiser et al., 1998), [3H]dopamine release evoked by 10 μM nicotine was decreased by 35.5 ± 4.9% (n = 3,p < 0.01; Fig. 2).". Experimental description: "[3H]Dopamine release from rat striatal synaptosomes was measured as described previously (Kaiser et al., 1998). In brief, male Sprague-Dawley rats (250-350 g) ..."

Annotated activities:
1. activity of Chrna3 [PMID 12065717]
   part of: presynaptic modulation of chemical synaptic transmission (occurs in dopaminergic synapse (part of striatum)) [PMID 12065717]

Gene products: Chrna3